A mathematical model (Homo sapiens)

Compartments: Compartment (size 1)

Species
- EGF: initial 5e-08; UniProt P01133 EGF
- EGFR: initial 50000; UniProt P00533 EGFR
- EGF_EGFR: initial 0; UniProt P00533 EGFR; UniProt P01133 EGF
- (EGF_EGFR)2: symbol _EGF_EGFR_2; initial 0; UniProt P01133 EGF; UniProt P00533 EGFR
- (EGF_EGFR*)2: symbol _EGF_EGFR__2; initial 0; UniProt P01133 EGF; UniProt P00533 EGFR
- EGFRi: initial 0; UniProt P00533 EGFR
- (EGF_EGFR*)2_GAP_Grb2_Prot: symbol _EGF_EGFR__2_GAP_Grb2_Prot; initial 0; GO:0070436
- (EGF-EGFRi*)2: symbol _EGF_EGFRi__2; initial 0; UniProt P01133 EGF; UniProt P00533 EGFR
- Proti: initial 0; UniProt P24394 IL4R
- EGF_EGFRi: initial 0; UniProt P00533 EGFR; UniProt P01133 EGF
- (EGF-EGFRi)2: symbol _EGF_EGFRi_2; initial 0; UniProt P00533 EGFR; UniProt P01133 EGF
- Prot: initial 81000; UniProt P24394 IL4R
- EGFideg: initial 0; UniProt P01133 EGF
- GAP: initial 12000; UniProt P20936 RASA1
- (EGF_EGFR*)2_GAP: symbol _EGF_EGFR__2_GAP; initial 0; UniProt P01133 EGF; UniProt P00533 EGFR; UniProt P20936 RASA1
- EGFi: initial 0; UniProt P01133 EGF
- (EGF_EGFRi*)2_GAP: symbol _EGF_EGFRi__2_GAP; initial 0; UniProt P01133 EGF; UniProt P00533 EGFR; UniProt P20936 RASA1
- (EGF_EGFRi*)2_GAP_Grb2: symbol _EGF_EGFRi__2_GAP_Grb2; initial 0; GO:0070436
- (EGF_EGFRi*)2_GAP_Grb2_Sos: symbol _EGF_EGFRi__2_GAP_Grb2_Sos; initial 0; GO:0070620
- (EGF_EGFRi*)2_GAP_Grb2_Sos_Ras_GDP: symbol _EGF_EGFRi__2_GAP_Grb2_Sos_Ras_GDP; initial 0; UniProt P60953 CDC42; GO:0070620; UniProt P01116 KRAS
- (EGF_EGFRi*)2_GAP_Grb2_Sos_Ras_GTP: symbol _EGF_EGFRi__2_GAP_Grb2_Sos_Ras_GTP; initial 0; GO:0070620; UniProt P60953 CDC42; UniProt P01116 KRAS
- Grb2: initial 11000; UniProt P62993 GRB2
- (EGF_EGFR*)2_GAP_Grb2: symbol _EGF_EGFR__2_GAP_Grb2; initial 0; GO:0070436
- Sos: initial 26300; UniProt Q07889 SOS1
- (EGF_EGFR*)2_GAP_Grb2_Sos: symbol _EGF_EGFR__2_GAP_Grb2_Sos; initial 0; GO:0070620
- Ras_GDP: initial 72000; UniProt P01116 KRAS; UniProt P60953 CDC42
- (EGF_EGFR*)2_GAP_Grb2_Sos_Ras_GDP: symbol _EGF_EGFR__2_GAP_Grb2_Sos_Ras_GDP; initial 0; UniProt P01116 KRAS; GO:0070620; UniProt P60953 CDC42
- Ras_GTP: initial 0; UniProt P01116 KRAS; UniProt P60953 CDC42
- (EGF_EGFR*)2_GAP_Grb2_Sos_Ras_GTP: symbol _EGF_EGFR__2_GAP_Grb2_Sos_Ras_GTP; initial 0; UniProt P01116 KRAS; GO:0070620; UniProt P60953 CDC42
- Grb2_Sos: initial 40000; UniProt P62993 GRB2; UniProt Q07889 SOS1
- Shc: initial 101000; UniProt P29353 SHC1
- (EGF_EGFR*)2_GAP_SHC: symbol _EGF_EGFR__2_GAP_SHC; initial 0; GO:0070435
- (EGF_EGFR*)2_GAP_SHC*: symbol _EGF_EGFR__2_GAP_SHC_0; initial 0; GO:0070435
- (EGF_EGFR*)2_GAP_SHC*_Grb2: symbol _EGF_EGFR__2_GAP_SHC__Grb2; initial 0; GO:0070435; UniProt P62993 GRB2
- (EGF_EGFR*)2_GAP_SHC*_Grb2_Sos: symbol _EGF_EGFR__2_GAP_SHC__Grb2_Sos; initial 0; GO:0070621
- (EGF_EGFR*)2_GAP_SHC*_Grb2_Sos_Ras_GDP: symbol _EGF_EGFR__2_GAP_SHC__Grb2_Sos_Ras_GDP; initial 0; GO:0070621; UniProt P01116 KRAS; UniProt P60953 CDC42
- (EGF_EGFR*)2_GAP_SHC*_Grb2_Sos_Ras_GTP: symbol _EGF_EGFR__2_GAP_SHC__Grb2_Sos_Ras_GTP; initial 0; GO:0070621; UniProt P60953 CDC42; UniProt P01116 KRAS
- Shc*_Grb2_Sos: symbol Shc__Grb2_Sos; initial 0; UniProt P62993 GRB2; UniProt Q07889 SOS1; UniProt P29353 SHC1
- Shc*_Grb2: symbol Shc__Grb2; initial 0; UniProt P62993 GRB2; UniProt P29353 SHC1
- Shc*: symbol Shc_0; initial 0; UniProt P29353 SHC1
- Raf: initial 40000; UniProt P04049 RAF1
- Raf_Ras_GTP: initial 0; UniProt P04049 RAF1; UniProt P60953 CDC42; UniProt P01116 KRAS
- Ras_GTP*: symbol Ras_GTP_; initial 0; UniProt P01116 KRAS; UniProt P60953 CDC42
- Phosphatase1: initial 40000; UniProt P51452 DUSP3
- Raf*: symbol Raf_0; initial 0; UniProt P04049 RAF1
- Raf*_phosphatase1: symbol Raf__phosphatase1; initial 0; UniProt P51452 DUSP3; UniProt P04049 RAF1
- MEK: initial 2.1e+07; UniProt Q02750 MAP2K1
- MEK_Raf*: symbol MEK_Raf; initial 0; UniProt P04049 RAF1; UniProt Q02750 MAP2K1
- MEK_P: initial 0; UniProt Q02750 MAP2K1; KEGG C00562
- MEK_P_Raf*: symbol MEK_P_Raf; initial 0; UniProt P04049 RAF1; UniProt Q02750 MAP2K1; KEGG C00562
- MEK_PP: initial 0; UniProt Q02750 MAP2K1; KEGG C00562
- MEK_PP_phosphatase2: initial 0; UniProt Q02750 MAP2K1; UniProt P51452 DUSP3; KEGG C00562
- phosphatse2: initial 40000; UniProt P51452 DUSP3
- MEK_P_phosphatase2: initial 0; KEGG C00562; UniProt Q02750 MAP2K1; UniProt P51452 DUSP3
- ERK: initial 2.21e+07; UniProt P28482 MAPK1
- ERK_MEK_PP: initial 0; UniProt P28482 MAPK1; UniProt Q02750 MAP2K1; KEGG C00562
- ERK_P: initial 0; KEGG C00562; UniProt P28482 MAPK1
- ERK_P_MEKPP: initial 0; UniProt Q02750 MAP2K1; UniProt P28482 MAPK1; KEGG C00562
- ERK_PP: initial 0; KEGG C00562; UniProt P28482 MAPK1
- phosphatase3: initial 1e+07; UniProt P51452 DUSP3
- ERK_PP_phosphatase3: initial 0; KEGG C00562; UniProt P28482 MAPK1; UniProt P51452 DUSP3
- ERK_P_phosphatase3: initial 0; KEGG C00562; UniProt P51452 DUSP3; UniProt P28482 MAPK1
- (EGF_EGFRi*)2_GAP_SHC: symbol _EGF_EGFRi__2_GAP_SHC; initial 0; GO:0070435
- (EGF_EGFRi*)2_GAP_SHC*: symbol _EGF_EGFRi__2_GAP_SHC_0; initial 0; GO:0070435
- (EGF_EGFRi*)2_GAP_SHC*_Grb2: symbol _EGF_EGFRi__2_GAP_SHC__Grb2; initial 0; UniProt P62993 GRB2; GO:0070435
- (EGF_EGFRi*)2_GAP_SHC*_Grb2_Sos: symbol _EGF_EGFRi__2_GAP_SHC__Grb2_Sos; initial 0; GO:0070621
- (EGF_EGFRi*)2_GAP_SHC*_Grb2_Sos_Ras_GDP: symbol _EGF_EGFRi__2_GAP_SHC__Grb2_Sos_Ras_GDP; initial 0; UniProt P01116 KRAS; UniProt P60953 CDC42; GO:0070621
- (EGF_EGFRi*)2_GAP_SHC*_Grb2_Sos_Ras_GTP: symbol _EGF_EGFRi__2_GAP_SHC__Grb2_Sos_Ras_GTP; initial 0; UniProt P60953 CDC42; UniProt P01116 KRAS; GO:0070621
- Ras_GTPi: initial 0; UniProt P01116 KRAS; UniProt P60953 CDC42
- Raf_Ras_GTPi: initial 0; UniProt P60953 CDC42; UniProt P01116 KRAS; UniProt P04049 RAF1
- Ras_GTPi*: symbol Ras_GTPi_0; initial 0; UniProt P01116 KRAS; UniProt P60953 CDC42
- Rafi*: symbol Rafi; initial 0; UniProt P04049 RAF1
- Rafi*_phosphatase1: symbol Rafi__phosphatase1; initial 0; UniProt P04049 RAF1; UniProt P51452 DUSP3
- MEK_Rafi*: symbol MEK_Rafi; initial 0; UniProt P04049 RAF1; UniProt Q02750 MAP2K1
- MEKi_P: initial 0; UniProt Q02750 MAP2K1; KEGG C00562
- MEK_P_Rafi*: symbol MEK_P_Rafi; initial 0; UniProt Q02750 MAP2K1; KEGG C00562; UniProt P04049 RAF1
- MEKi_PP: initial 0; KEGG C00562; UniProt Q02750 MAP2K1
- MEKi_PP_phosphatase2: initial 0; UniProt P51452 DUSP3; KEGG C00562; UniProt Q02750 MAP2K1
- MEKi_P_phosphatase2: initial 0; UniProt P51452 DUSP3; KEGG C00562; UniProt Q02750 MAP2K1
- ERKi_P: initial 0; UniProt P28482 MAPK1; KEGG C00562
- ERKi_P_MEKi_PP: initial 0; UniProt P28482 MAPK1; UniProt Q02750 MAP2K1; KEGG C00562
- ERKi_PP: initial 0; KEGG C00562; UniProt P28482 MAPK1
- ERKi_PP_phosphatase3: initial 0; UniProt P51452 DUSP3; KEGG C00562; UniProt P28482 MAPK1
- ERKi_P_phosphatase3: initial 0; UniProt P28482 MAPK1; UniProt P51452 DUSP3; KEGG C00562
- EGFRidag: initial 0; UniProt P00533 EGFR
- (EGF_EGFRi*)*2deg: symbol _EGF_EGFRi___2deg; initial 0; UniProt P00533 EGFR; UniProt P01133 EGF
- (EGF_EGFR*)2_GAP_Grb2_Sos_Prot: symbol _EGF_EGFR__2_GAP_Grb2_Sos_Prot; initial 0; GO:0070620; UniProt P24394 IL4R
- (EGF_EGFR*)2_GAP_Grb2_Sos_Ras_GDP_Prot: symbol _EGF_EGFR__2_GAP_Grb2_Sos_Ras_GDP_Prot; initial 0; GO:0070620; UniProt P01116 KRAS; UniProt P60953 CDC42; UniProt P24394 IL4R
- (EGF_EGFR*)2_GAP_Grb2_Sos_Ras_GTP_Prot: symbol _EGF_EGFR__2_GAP_Grb2_Sos_Ras_GTP_Prot; initial 0; UniProt P60953 CDC42; UniProt P01116 KRAS; UniProt P24394 IL4R; GO:0070620
- (EGF_EGFR*)2_GAP_Grb2_Sos_ERK_PP: symbol _EGF_EGFR__2_GAP_Grb2_Sos_ERK_PP; initial 0; UniProt P28482 MAPK1; KEGG C00562; GO:0070620
- (EGF_EGFRi*)2_GAP_Grb2_Sos_ERKi_PP: symbol _EGF_EGFRi__2_GAP_Grb2_Sos_ERKi_PP; initial 0; KEGG C00562; GO:0070620; UniProt P28482 MAPK1
- (EGF_EGFR*)2_GAP_SHC*_Grb2_Sos_ERK_PP: symbol _EGF_EGFR__2_GAP_SHC__Grb2_Sos_ERK_PP; initial 0; GO:0070621; UniProt P28482 MAPK1; KEGG C00562
- (EGF_EGFRi*)2_GAP_SHC*_Grb2_Sos_ERKi_PP: symbol _EGF_EGFRi__2_GAP_SHC__Grb2_Sos_ERKi_PP; initial 0; GO:0070621; UniProt P28482 MAPK1; KEGG C00562
- (EGF_EGFR*)2_GAP_Grb2_Sos deg: symbol _EGF_EGFR__2_GAP_Grb2_Sos_deg; initial 0; GO:0070620
- (EGF_EGFRi*)2_GAP_Grb2_Sos deg: symbol _EGF_EGFRi__2_GAP_Grb2_Sos_deg; initial 0; GO:0070620
- Sos_ERK_PP: initial 0; UniProt P28482 MAPK1; KEGG C00562; UniProt Q07889 SOS1
- Sos_ERKi_PP: initial 0; UniProt Q07889 SOS1; UniProt P28482 MAPK1; KEGG C00562
- Sosi: initial 0; UniProt Q07889 SOS1
- ERKi_MEKi_PP: symbol ERKi_MEKi_PP_0; initial 1; UniProt Q02750 MAP2K1; UniProt P28482 MAPK1; KEGG C00562
- (EGF_EGFR*)2_GAP_SHC*_Grb2_Prot: symbol _EGF_EGFR__2_GAP_SHC__Grb2_Prot_0; initial 1; UniProt P24394 IL4R; GO:0070435; UniProt P62993 GRB2
- (EGF_EGFR*)2_GAP_SHC*_Grb2_Sos_Prot: symbol _EGF_EGFR__2_GAP_SHC__Grb2_Sos_Prot_0; initial 1; UniProt P24394 IL4R; GO:0070621
- (EGF_EGFR*)2_GAP_SHC*_Grb2_Sos_Ras_GDP_Prot: symbol _EGF_EGFR__2_GAP_SHC__Grb2_Sos_Ras_GDP_Prot_0; initial 1; UniProt P60953 CDC42; UniProt P01116 KRAS; GO:0070621; UniProt P24394 IL4R
- (EGF_EGFR*)2_GAP_SHC*_Grb2_Sos_Ras_GTP_Prot: symbol _EGF_EGFR__2_GAP_SHC__Grb2_Sos_Ras_GTP_Prot_0; initial 1; GO:0070621; UniProt P24394 IL4R; UniProt P01116 KRAS; UniProt P60953 CDC42

Reactions
1. v1: EGFR <=> EGF_EGFR
   modifier: EGF (raises the rate)
   rate = Compartment * function_for_v1_1(EGF, EGFR, EGF_EGFR, k1, kd1)
   GO:0005515
2. v2: 2 EGF_EGFR <=> (EGF_EGFR)2
   rate = Compartment * (k2 * EGF_EGFR^2 - kd2 * _EGF_EGFR_2)
   GO:0046983
3. v3: (EGF_EGFR)2 <=> (EGF_EGFR*)2
   rate = Compartment * (k3 * _EGF_EGFR_2 - kd3 * _EGF_EGFR__2)
4. v4: (EGF_EGFR*)2_GAP_Grb2 + Prot <=> (EGF_EGFR*)2_GAP_Grb2_Prot
   rate = Compartment * (k4 * _EGF_EGFR__2_GAP_Grb2 * Prot - kd4 * _EGF_EGFR__2_GAP_Grb2_Prot)
   GO:0006897
5. v5: (EGF_EGFR*)2_GAP_Grb2_Prot => (EGF_EGFRi*)2_GAP_Grb2 + Proti
   rate = Compartment * kd5 * _EGF_EGFR__2_GAP_Grb2_Prot
   GO:0006897
6. v6: EGFR <=> EGFRi
   rate = Compartment * (k6 * EGFR - kd6 * EGFRi)
   GO:0006897
7. v7: (EGF_EGFR*)2 <=> (EGF-EGFRi*)2
   rate = Compartment * (k6 * _EGF_EGFR__2 - kd6 * _EGF_EGFRi__2)
   GO:0006897
8. v8: (EGF_EGFR*)2 + GAP <=> (EGF_EGFR*)2_GAP
   rate = Compartment * (k8 * _EGF_EGFR__2 * GAP - kd8 * _EGF_EGFR__2_GAP)
   GO:0043087
9. v9: (EGF_EGFR*)2_GAP_Grb2 => (EGF_EGFRi*)2_GAP_Grb2
   rate = Compartment * k6 * _EGF_EGFR__2_GAP_Grb2
   GO:0043087
10. v10: EGFRi + EGFi <=> EGF_EGFRi
   rate = Compartment * (k10b * EGFRi * EGFi - kd10 * EGF_EGFRi)
   GO:0005515
11. v11: 2 EGF_EGFRi <=> (EGF-EGFRi)2
   rate = Compartment * (k2 * EGF_EGFRi^2 - kd2 * _EGF_EGFRi_2)
   GO:0046983
12. v12: (EGF-EGFRi)2 <=> (EGF-EGFRi*)2
   rate = Compartment * (k3 * _EGF_EGFRi_2 - kd3 * _EGF_EGFRi__2)
13. v13: (nothing) => EGFR
   rate = Compartment * Constant_flux__irreversible_0(k13)
   GO:0045727
14. v14: (EGF-EGFRi*)2 + GAP <=> (EGF_EGFRi*)2_GAP
   rate = Compartment * (k8 * _EGF_EGFRi__2 * GAP - kd8 * _EGF_EGFRi__2_GAP)
   GO:0043087
15. v15: Proti => Prot
   rate = Compartment * k15 * Proti
   GO:0006897
16. v16: Grb2 + (EGF_EGFR*)2_GAP <=> (EGF_EGFR*)2_GAP_Grb2
   rate = Compartment * (k16 * Grb2 * _EGF_EGFR__2_GAP - kd63 * _EGF_EGFR__2_GAP_Grb2)
   GO:0045184
17. v17: Sos + (EGF_EGFR*)2_GAP_Grb2 <=> (EGF_EGFR*)2_GAP_Grb2_Sos
   rate = Compartment * (k17 * Sos * _EGF_EGFR__2_GAP_Grb2 - kd17 * _EGF_EGFR__2_GAP_Grb2_Sos)
   GO:0045184
18. v18: Ras_GDP + (EGF_EGFR*)2_GAP_Grb2_Sos <=> (EGF_EGFR*)2_GAP_Grb2_Sos_Ras_GDP
   rate = Compartment * (k18 * Ras_GDP * _EGF_EGFR__2_GAP_Grb2_Sos - kd18 * _EGF_EGFR__2_GAP_Grb2_Sos_Ras_GDP)
   GO:0090630
19. v19: Ras_GTP + (EGF_EGFR*)2_GAP_Grb2_Sos <=> (EGF_EGFR*)2_GAP_Grb2_Sos_Ras_GDP
   rate = Compartment * (k19 * Ras_GTP * _EGF_EGFR__2_GAP_Grb2_Sos - kd19 * _EGF_EGFR__2_GAP_Grb2_Sos_Ras_GDP)
   GO:0090630
20. v20: (EGF_EGFR*)2_GAP_Grb2_Sos + Ras_GTP* <=> (EGF_EGFR*)2_GAP_Grb2_Sos_Ras_GTP
   rate = Compartment * (k20 * _EGF_EGFR__2_GAP_Grb2_Sos * Ras_GTP_ - kd20 * _EGF_EGFR__2_GAP_Grb2_Sos_Ras_GTP)
   GO:0043087
21. v21: (EGF_EGFR*)2_GAP_Grb2_Sos + Ras_GDP <=> (EGF_EGFR*)2_GAP_Grb2_Sos_Ras_GTP
   rate = Compartment * (k21 * _EGF_EGFR__2_GAP_Grb2_Sos * Ras_GDP - kd21 * _EGF_EGFR__2_GAP_Grb2_Sos_Ras_GTP)
   GO:0043087
22. v22: Shc + (EGF_EGFR*)2_GAP <=> (EGF_EGFR*)2_GAP_SHC
   rate = Compartment * (k22 * Shc * _EGF_EGFR__2_GAP - kd22 * _EGF_EGFR__2_GAP_SHC)
   GO:0045184
23. v23: (EGF_EGFR*)2_GAP_SHC <=> (EGF_EGFR*)2_GAP_SHC*
   rate = Compartment * (k23 * _EGF_EGFR__2_GAP_SHC - kd23 * _EGF_EGFR__2_GAP_SHC_0)
   GO:0045184
24. v24: Grb2 + (EGF_EGFR*)2_GAP_SHC* <=> (EGF_EGFR*)2_GAP_SHC*_Grb2
   rate = Compartment * (k16 * Grb2 * _EGF_EGFR__2_GAP_SHC_0 - kd24 * _EGF_EGFR__2_GAP_SHC__Grb2)
   GO:0045184
25. v25: Sos + (EGF_EGFR*)2_GAP_SHC*_Grb2 <=> (EGF_EGFR*)2_GAP_SHC*_Grb2_Sos
   rate = Compartment * (k25 * Sos * _EGF_EGFR__2_GAP_SHC__Grb2 - kd25 * _EGF_EGFR__2_GAP_SHC__Grb2_Sos)
   GO:0045184
26. v26: Ras_GDP + (EGF_EGFR*)2_GAP_SHC*_Grb2_Sos <=> (EGF_EGFR*)2_GAP_SHC*_Grb2_Sos_Ras_GDP
   rate = Compartment * (k18 * Ras_GDP * _EGF_EGFR__2_GAP_SHC__Grb2_Sos - kd18 * _EGF_EGFR__2_GAP_SHC__Grb2_Sos_Ras_GDP)
   GO:0090630
27. v27: (EGF_EGFR*)2_GAP_SHC*_Grb2_Sos + Ras_GTP <=> (EGF_EGFR*)2_GAP_SHC*_Grb2_Sos_Ras_GDP
   rate = Compartment * (k19 * _EGF_EGFR__2_GAP_SHC__Grb2_Sos * Ras_GTP - kd19 * _EGF_EGFR__2_GAP_SHC__Grb2_Sos_Ras_GDP)
   GO:0090630
28. v28: Ras_GTP + Raf <=> Raf_Ras_GTP
   rate = Compartment * (k28 * Ras_GTP * Raf - kd28 * Raf_Ras_GTP)
   GO:0000185
29. v29: Ras_GTP* + Raf* <=> Raf_Ras_GTP
   rate = Compartment * (k29 * Ras_GTP_ * Raf_0 - kd29 * Raf_Ras_GTP)
   GO:0000185
30. v30: (EGF_EGFR*)2_GAP_SHC*_Grb2_Sos + Ras_GTP* <=> (EGF_EGFR*)2_GAP_SHC*_Grb2_Sos_Ras_GTP
   rate = Compartment * (k20 * _EGF_EGFR__2_GAP_SHC__Grb2_Sos * Ras_GTP_ - kd20 * _EGF_EGFR__2_GAP_SHC__Grb2_Sos_Ras_GTP)
   GO:0043087
31. v31: (EGF_EGFR*)2_GAP_SHC*_Grb2_Sos + Ras_GDP <=> (EGF_EGFR*)2_GAP_SHC*_Grb2_Sos_Ras_GTP
   rate = Compartment * (k21 * _EGF_EGFR__2_GAP_SHC__Grb2_Sos * Ras_GDP - kd21 * _EGF_EGFR__2_GAP_SHC__Grb2_Sos_Ras_GTP)
   GO:0043087
32. v32: Shc*_Grb2_Sos + (EGF_EGFR*)2_GAP <=> (EGF_EGFR*)2_GAP_SHC*_Grb2_Sos
   rate = Compartment * (k32 * Shc__Grb2_Sos * _EGF_EGFR__2_GAP - kd32 * _EGF_EGFR__2_GAP_SHC__Grb2_Sos)
   GO:0045184
33. v33: Shc* + Grb2_Sos <=> Shc*_Grb2_Sos
   rate = Compartment * (k33 * Shc_0 * Grb2_Sos - kd33 * Shc__Grb2_Sos)
34. v34: (EGF_EGFR*)2_GAP + Grb2_Sos <=> (EGF_EGFR*)2_GAP_Grb2_Sos
   rate = Compartment * (k34 * _EGF_EGFR__2_GAP * Grb2_Sos - kd34 * _EGF_EGFR__2_GAP_Grb2_Sos)
   GO:0045184
35. v35: Sos + Grb2 <=> Grb2_Sos
   rate = Compartment * (k35 * Sos * Grb2 - kd35 * Grb2_Sos)
   GO:0045184
36. v36: Shc* <=> Shc
   rate = Compartment * (k36 * Shc_0 - kd36 * Shc)
   GO:0045184
37. v37: (EGF_EGFR*)2_GAP + Shc* <=> (EGF_EGFR*)2_GAP_SHC*
   rate = Compartment * (k37 * _EGF_EGFR__2_GAP * Shc_0 - kd37 * _EGF_EGFR__2_GAP_SHC_0)
   GO:0045184
38. v38: Grb2 + Shc* <=> Shc*_Grb2
   rate = Compartment * (k16 * Grb2 * Shc_0 - kd24 * Shc__Grb2)
   GO:0045184
39. v39: (EGF_EGFR*)2_GAP + Shc*_Grb2 <=> (EGF_EGFR*)2_GAP_SHC*_Grb2
   rate = Compartment * (k37 * _EGF_EGFR__2_GAP * Shc__Grb2 - kd37 * _EGF_EGFR__2_GAP_SHC__Grb2)
   GO:0045184
40. v40: Sos + Shc*_Grb2 <=> Shc*_Grb2_Sos
   rate = Compartment * (k40 * Sos * Shc__Grb2 - kd40 * Shc__Grb2_Sos)
   GO:0045184
41. v41: Grb2_Sos + (EGF_EGFR*)2_GAP_SHC* <=> (EGF_EGFR*)2_GAP_SHC*_Grb2_Sos
   rate = Compartment * (k41 * Grb2_Sos * _EGF_EGFR__2_GAP_SHC_0 - kd41 * _EGF_EGFR__2_GAP_SHC__Grb2_Sos)
   GO:0045184
42. v42: Phosphatase1 + Raf* <=> Raf*_phosphatase1
   rate = Compartment * (k42 * Phosphatase1 * Raf_0 - kd42 * Raf__phosphatase1)
   GO:0016311
43. v43: Raf*_phosphatase1 => Raf + Phosphatase1
   rate = Compartment * kd43 * Raf__phosphatase1
   GO:0016311
44. v44: MEK + Raf* <=> MEK_Raf*
   rate = Compartment * (k44 * MEK * Raf_0 - kd52 * MEK_Raf)
   GO:0016310
45. v45: MEK_Raf* => MEK_P + Raf*
   rate = Compartment * kd45 * MEK_Raf
   GO:0016310
46. v46: MEK_P + Raf* <=> MEK_P_Raf*
   rate = Compartment * (k44 * MEK_P * Raf_0 - kd52 * MEK_P_Raf)
   GO:0016310
47. v47: MEK_P_Raf* => MEK_PP + Raf*
   rate = Compartment * kd47 * MEK_P_Raf
   GO:0016310
48. v48: MEK_PP + phosphatse2 <=> MEK_PP_phosphatase2
   rate = Compartment * (k48 * MEK_PP * phosphatse2 - kd48 * MEK_PP_phosphatase2)
   GO:0016311
49. v49: MEK_PP_phosphatase2 => MEK_P + phosphatse2
   rate = Compartment * kd49 * MEK_PP_phosphatase2
   GO:0016311
50. v50: phosphatse2 + MEK_P <=> MEK_P_phosphatase2
   rate = Compartment * (k50 * phosphatse2 * MEK_P - kd50 * MEK_P_phosphatase2)
   GO:0016311
51. v51: MEK_P_phosphatase2 => MEK + phosphatse2
   rate = Compartment * kd49 * MEK_P_phosphatase2
   GO:0016311
52. v52: ERK + MEK_PP <=> ERK_MEK_PP
   rate = Compartment * (k52 * ERK * MEK_PP - kd44 * ERK_MEK_PP)
   GO:0016310
53. v53: ERK_MEK_PP => MEK_PP + ERK_P
   rate = Compartment * kd53 * ERK_MEK_PP
   EC 2.7.12.2, GO:0004708, GO:0000187

This is Hornberg2005 - MAPKsignalling (BioModels BIOMD0000000667).

Organism: Homo sapiens
Publication: PMID 16007170
Annotated as: GO:0043408

Hornberg2005 - MAPKsignalling
Large model of the ERK signalling network. Results from this model were used to generate a simplified version of the network.
This model is described in the article:
Control of MAPK signalling: from complexity to what really matters.
Hornberg JJ, Binder B, Bruggeman FJ, Schoeberl B, Heinrich R, Westerhoff HV.
Oncogene 2005 Aug; 24(36): 5533-5542
Abstract:
Oncogenesis results from changes in kinetics or in abundance of proteins in signal transduction networks. Recently, it was shown that control of signalling cannot reside in a single gene product, and might well be dispersed over many components. Which of the reactions in these complex networks are most important, and how can the existing molecular information be used to understand why particular genes are oncogenes whereas others are not? We implement a new method to help address such questions. We apply control analysis to a detailed kinetic model of the epidermal growth factor-induced mitogen-activated protein kinase network. We determine the control of each reaction with respect to three biologically relevant characteristics of the output of this network: the amplitude, duration and integrated output of the transient phosphorylation of extracellular signal-regulated kinase (ERK). We confirm that control is distributed, but far from randomly: a small proportion of reactions substantially control signalling. In particular, the activity of Raf is in control of all characteristics of the transient profile of ERK phosphorylation, which may clarify why Raf is an oncogene. Most reactions that really matter for one signalling characteristic are also important for the other characteristics. Our analysis also predicts the effects of mutations and changes in gene expression. (part 1 of 2)